Inflammasome pathway
The round goby genome provides insights into mechanisms that may facilitate biological invasions. Irene Adrian-Kalchhauser, et al. BMC Biol. 2020;18:11. PMC6988351, Fig. 8

The inflammasome pathway. Pathogen-associated patterns are recognized by pattern recognition receptors such as Toll-like receptors at the cell surface (TLRs), or NACHT domain and Leucine-rich Repeat containing receptor (NLRs) in the cytoplasm. This interaction triggers the transcription of cytokine precursors via NFkB, and the activation and assembly of inflammasome components (NLRs, Pro-Caspase-1, and ASC). Inflammasome-activated Caspase 1 then initiates the maturation of cytokines and an acute phase inflammatory response (CRP, APCS proteins), and/or pyroptosis through gasdermin. Several components of the pathway are expanded in the round goby (gene numbers in round goby, or novel groups for NLRs, are indicated in orange)

Automatic matches of the figure's words to Homo sapiens gene names (unchecked): APCS, CRP, IL1B
